Phospholipid metabolism in Thermosynechococcus vestitus (strain NIES-2133 / IAM M-273 / BP-1)

Class: Lipid metabolism

Member: Phosphate acyltransferase, gene plsX (tlr0844), UniProt Q8DKL5, EC 2.3.1.274
  a fatty acyl-[ACP] + phosphate = an acyl phosphate + holo-[ACP] [RHEA:42292]
  Location: Cytoplasm
  Evidence for the pathway: by sequence model
Member: Glycerol-3-phosphate acyltransferase, gene plsY (tll1107), UniProt P59256, EC 2.3.1.275
  an acyl phosphate + sn-glycerol 3-phosphate = a 1-acyl-sn-glycero-3-phosphate + phosphate [RHEA:34075]
  Location: Cell inner membrane; Multi-pass membrane protein
  Function: Catalyzes the transfer of an acyl group from acyl-phosphate (acyl-PO(4)) to glycerol-3-phosphate (G3P) to form lysophosphatidic acid (LPA). This enzyme utilizes acyl-phosphate as fatty acyl donor, but not acyl-CoA or acyl-ACP.
  Evidence for the pathway: by sequence model
